iJN746: Propanoate Metabolism
Organism: Pseudomonas putida KT2440
6 reactions and 5 genes.

1. Acetyl-CoA synthase (propionate) (ACS2), EC 6.2.1.17
   ATP + CoA + Propionate (n-C3:0) → AMP + Propanoyl-CoA + Diphosphate  (cytosol)
   Genes: PP_2351
   MetaNetX MNXR95222

2. 2-methylcitrate synthase (MCITS), EC 2.3.3.5
   H2O + Oxaloacetate + Propanoyl-CoA → 2-Methylcitrate + CoA + H+  (cytosol)
   Genes: PP_2335
   Rhea 23781, 23780; KEGG R00931; MetaNetX MNXR101417

3. 2-methylcitrate dehydratase (MCITD), EC 4.2.1.79
   2-Methylcitrate → Cis-2-Methylaconitate + H2O  (cytosol)
   Genes: prpD [PP_2338]
   Rhea 17725, 17728; KEGG R04424; MetaNetX MNXR101413

4. 2-methylisocitrate dehydratase (MICITDr), EC 4.2.1.99
   Cis-2-Methylaconitate + H2O ⇌ Methylisocitrate  (cytosol)
   Genes: PP_2336
   Rhea 17943, 17944; KEGG R04425; MetaNetX MNXR101580

5. Methylisocitrate lyase (MCITL2), EC 4.1.3.30
   Methylisocitrate ⇌ Pyruvate + Succinate  (cytosol)
   Genes: prpB [PP_2334]
   Rhea 16812, 16811; KEGG R00409; MetaNetX MNXR101415

6. 2-Oxobutanoate dehydrogenase, cytosolic (OBDHc)
   2-Oxobutanoate + CoA + NAD+ → CO2 + NADH + Propanoyl-CoA  (cytosol)
   Rhea 33226, 33225; MetaNetX MNXR102133

Genes: PP_2351, PP_2335, PP_2336, prpD, prpB